Organism: Homo sapiens

Regulation collected from pathway and interaction resources:
1. E2F4 (Transcription factor E2F4) regulates transcription of [this gene product] [HTRIdb; PMID 17531812]

Intercellular roles and location: intracellular, transmembrane

Target: CFAP44
Identifier: Q96MT7
Protein name: Cilia- and flagella-associated protein 44